Compound: 3-(1,2,3,4-Tetrahydro-6-hydroxy-2-naphthyl)cyclopentanone
KEGG compound C15134

## Properties
  Formula: C15H18O2
  Exact mass: 230.1307
  Mol weight: 230.3022

## Cross-references
  PubChem: 17396131
  ChEBI: 79652
  NIKKAJI: J2.793.079D
